MNXR159355: 2-lysophosphatidylethanolamine O-acyl transferase (22:6(4Z,7Z,10Z,13Z,16Z,19Z)/18:2(9Z,12Z))

Reaction: 1-22:6(4Z,7Z,10Z,13Z,16Z,19Z)-2-lysophosphatidylethanolamine (MNXM1091658) + (9Z,12Z)-octadecadienoyl-CoA (MNXM735506) = Phosphatidylethanolamine(22:6(4Z,7Z,10Z,13Z,16Z,19Z)/18:2(9Z,12Z)) (MNXM1093916) + CoA (MNXM727276)
Not balanced or not checked.

The same reaction in each source database:
- BiGG LPEAT_DHA_LNA_sn2_c (2-lysophosphatidylethanolamine O-acyl transferase (22:6(4Z,7Z,10Z,13Z,16Z,19Z)/18:2(9Z,12Z))): Coenzyme A + Phosphatidylethanolamine(22:6(4Z,7Z,10Z,13Z,16Z,19Z)/18:2(9Z,12Z)) = Linoleic coenzyme A + 1-22:6(4Z,7Z,10Z,13Z,16Z,19Z)-2-lysophosphatidylethanolamine
